Organism: Nitrosomonas europaea ATCC 19718
Source: RegPrecise 3
Regulator type: Transcription factor
Regulation mode: repressor
Size: 2 genes in 1 operons
Method: comparative genomics reconstruction; positions are relative to the first gene's start codon

Regulated operons:
- nrdA-nrdB. Site: ACACAATATATTGTGT at -116 (score 5.7). Genes: nrdA (NE2423): Ribonucleotide reductase of class Ia (aerobic), alpha subunit (EC 1.17.4.1); nrdB (NE2422): Ribonucleotide reductase of class Ia (aerobic), beta subunit (EC 1.17.4.1).

Regulon: NrdR regulon
Biological process: Deoxyribonucleotide biosynthesis
Effector: Deoxyribonucleotides
Regulator family: NrdR
Regulator locus tag: NE1432
Regulog: NrdR - Various betaproteobacteria
